Relations between molecules in a Homo sapiens pathway from PathBank.
The pairs below are inferred automatically from reactions and complexes. Any citations are for those, not for the pair itself.

- ALDOA catalyses a step that precedes the step catalysed by ALDOB [PMID 2469152, 2649152]; DERA; FBP1 [PMID 2649152, 8387495]; TALDO1 [PMID 2649152, 3355497, 6696436, 7717389, 8300619, 10869557 and 6 more]; TKT [PMID 3355497, 6696436, 7717389, 9357955].
- ALDOB catalyses a step that precedes the step catalysed by ALDOA [PMID 2649152]; DERA; FBP1 [PMID 2469152, 8387495]; TALDO1 [PMID 2469152, 3355497, 6696436, 6765112, 7717389, 8300619 and 8 more]; TKT [PMID 3355497, 6696436, 6765112, 7717389, 9357955, 12626877].
- DERA catalyses a step that precedes the step catalysed by ALDOA [PMID 2649152]; ALDOB [PMID 2469152]; RBKS; TALDO1 [PMID 8300619, 10869557, 11283793, 15877206, 18331807, 18987987 and 3 more]; TKT [PMID 9357955, 25229427].
- FBP1 catalyses a step that precedes the step catalysed by GPI [PMID 819039, 7989588, 8387495, 9382095, 9678974, 11371164 and 1 more]; PFKL, TKT; TALDO1 [PMID 9382095, 9678974, 11283793, 15877206, 18331807, 18987987 and 2 more].
- G6PD catalyses a step that precedes the step catalysed by GPI [PMID 2241164, 8530082, 19064002]; PGLS [PMID 3932573, 4382012, 5666113, 8119488, 10518023, 10745013 and 2 more].
- GPI catalyses a step that precedes the step catalysed by G6PD [PMID 2241164, 4382012, 5666113, 7989588, 8530082, 10745013 and 5 more]; PFKL [PMID 819039, 2241164, 8530082, 19064002, 22923583]; PGM1 [PMID 2241164, 4829444, 7902568, 7989588, 8530082, 11371164 and 4 more]; TALDO1, TKT [PMID 2241164, 8530082, 19064002].
- PFKL catalyses a step that precedes the step catalysed by ALDOA [PMID 2649152, 2960695, 3355497, 6444721, 6451249, 6696436 and 4 more]; ALDOB [PMID 340460, 2115809, 2469152, 2923620, 2960695, 2996495 and 20 more]; FBP1.
- PGD catalyses a step that precedes the step catalysed by RPE [PMID 2581946, 3858849, 3932573, 3994686, 4382012, 7396409 and 4 more]; RPIA [PMID 3858849, 3932573, 3994686, 4382012, 8978909, 9920387 and 2 more].
- PGLS catalyses a step that precedes the step catalysed by PGD [PMID 3858849, 3932573, 3994686, 4382012, 8978909, 9920387 and 2 more].
- PGM1 catalyses a step that precedes the step catalysed by GPI [PMID 2241164, 4829444, 8530082, 19064002]; PRPS1L1, RPIA, TKT.
- PRPS1L1 catalyses a step that precedes the step catalysed by PFKL, PGM1, RPIA, TKT.
- RBKS catalyses a step that precedes the step catalysed by DERA, PGM1, TKT; PRPS1L1 [PMID 4328836, 17585908, 18560757]; RPIA [PMID 14988808, 15234337, 17585908, 18560757].
- RPE catalyses a step that precedes the step catalysed by TKT [PMID 2581946, 4382012, 7396409, 8419340, 9357955, 13575411 and 1 more].
- RPIA catalyses a step that precedes the step catalysed by PGM1; PRPS1L1 [PMID 4328836, 14988808]; RPE [PMID 4382012, 13575411]; TKT [PMID 8419340, 14988808].
- TALDO1 catalyses a step that precedes the step catalysed by ALDOA, DERA; ALDOB [PMID 6765112, 12626877]; GPI [PMID 819039, 2241164, 7989588, 8300619, 8530082, 10869557 and 4 more]; PFKL [PMID 2960695, 6444721, 6451249, 7825568, 8117307, 8300619 and 3 more]; TKT [PMID 8300619, 8419340, 9357955, 10869557, 11283793].
- TKT catalyses a step that precedes the step catalysed by ALDOA [PMID 2649152, 8419340]; ALDOB [PMID 2469152, 6765112, 8419340, 12626877]; DERA, PGM1; GPI [PMID 819039, 2241164, 7989588, 8419340, 8530082, 9357955 and 3 more]; PFKL [PMID 2960695, 6444721, 6451249, 7825568, 8117307, 8419340 and 2 more]; PRPS1L1 [PMID 4328836, 9357955]; RPIA [PMID 9357955, 14988808]; TALDO1 [PMID 8300619, 8419340, 9357955, 10869557, 11283793, 15877206 and 4 more].
- acetaldehyde is consumed under control of DERA.
- water is consumed under control of FBP1.
- ATP is consumed under control of PFKL, PRPS1L1.
- sedoheptulose 7-phosphate is consumed under control of TALDO1 [PMID 8300619, 10869557, 11283793, 15877206, 18331807, 18987987 and 2 more]; TKT [PMID 9357955].
- keto-D-fructose 6-phosphate is consumed under control of GPI, PFKL, TALDO1, TKT.
- Each of adenosine 5'-monophosphate, 5-O-phosphono-alpha-D-ribofuranosyl diphosphate is consumed under control of PRPS1L1.
- dihydroxyacetone phosphate is consumed under control of ALDOA, ALDOB.
- 2-deoxy-D-ribose 5-phosphate is consumed under control of DERA, RBKS.
- D-glucono-1,5-lactone is consumed under control of PGLS.
- alpha-D-ribose 1-phosphate is consumed under control of PGM1.
- D-xylulose 5-phosphate is consumed under control of TKT.
- keto-D-fructose 1,6-bisphosphate is consumed under control of ALDOA, FBP1; ALDOB [PMID 6765112, 12626877].
- glyceraldehyde 3-phosphate is consumed under control of ALDOA, ALDOB, DERA, TALDO1, TKT.
- D-ribulose 5-phosphate is consumed under control of RPE, RPIA.
- beta-D-glucose 6-phosphate is consumed under control of G6PD, GPI.
- 2-deoxy-D-ribofuranose 1-phosphate is consumed under control of RBKS.
- D-glucopyranose 6-phosphate is consumed under control of GPI.
- D-ribofuranose is consumed under control of RBKS [PMID 17585908, 18560757].
- D-erythrose 4-phosphate is consumed under control of TALDO1, TKT.
- 6-phospho-D-gluconic acid is consumed under control of PGD.
- D-ribofuranose 5-phosphate is consumed under control of PGM1, PRPS1L1, RPIA, TKT.
- Each of acetaldehyde, 2-deoxy-D-ribofuranose 1-phosphate is used to produce 2-deoxy-D-ribose 5-phosphate.
- water is used to produce keto-D-fructose 6-phosphate, phosphate(3-).
- ATP is used to produce 5-O-phosphono-alpha-D-ribofuranosyl diphosphate, ADP, adenosine 5'-monophosphate, keto-D-fructose 1,6-bisphosphate.
- sedoheptulose 7-phosphate is used to produce D-erythrose 4-phosphate, D-ribofuranose 5-phosphate, D-xylulose 5-phosphate, keto-D-fructose 6-phosphate.
- keto-D-fructose 6-phosphate is used to produce ADP, D-erythrose 4-phosphate, D-glucopyranose 6-phosphate, D-xylulose 5-phosphate, glyceraldehyde 3-phosphate, keto-D-fructose 1,6-bisphosphate, sedoheptulose 7-phosphate.
- Each of adenosine 5'-monophosphate, 5-O-phosphono-alpha-D-ribofuranosyl diphosphate is used to produce ATP, D-ribofuranose 5-phosphate.
- dihydroxyacetone phosphate is used to produce keto-D-fructose 1,6-bisphosphate.
- 2-deoxy-D-ribose 5-phosphate is used to produce 2-deoxy-D-ribofuranose 1-phosphate, ATP, acetaldehyde, glyceraldehyde 3-phosphate.
- D-glucono-1,5-lactone is used to produce 6-phospho-D-gluconic acid.
- Each of alpha-D-ribose 1-phosphate, D-ribofuranose is used to produce D-ribofuranose 5-phosphate.
- Each of D-xylulose 5-phosphate, D-erythrose 4-phosphate is used to produce glyceraldehyde 3-phosphate, keto-D-fructose 6-phosphate, sedoheptulose 7-phosphate.
- keto-D-fructose 1,6-bisphosphate is used to produce dihydroxyacetone phosphate, glyceraldehyde 3-phosphate, keto-D-fructose 6-phosphate, phosphate(3-).
- glyceraldehyde 3-phosphate is used to produce 2-deoxy-D-ribose 5-phosphate, D-erythrose 4-phosphate, D-ribofuranose 5-phosphate, D-xylulose 5-phosphate, keto-D-fructose 1,6-bisphosphate, keto-D-fructose 6-phosphate.
- D-ribulose 5-phosphate is used to produce D-ribofuranose 5-phosphate, D-xylulose 5-phosphate.
- beta-D-glucose 6-phosphate is used to produce D-glucono-1,5-lactone, D-glucopyranose 6-phosphate.
- D-glucopyranose 6-phosphate is used to produce beta-D-glucose 6-phosphate, keto-D-fructose 6-phosphate.
- 6-phospho-D-gluconic acid is used to produce D-ribulose 5-phosphate.
- D-ribofuranose 5-phosphate is used to produce 5-O-phosphono-alpha-D-ribofuranosyl diphosphate, D-ribulose 5-phosphate, adenosine 5'-monophosphate, alpha-D-ribose 1-phosphate, glyceraldehyde 3-phosphate, sedoheptulose 7-phosphate.
- ALDOA controls production of dihydroxyacetone phosphate, glyceraldehyde 3-phosphate, keto-D-fructose 1,6-bisphosphate.
- ALDOB controls production of dihydroxyacetone phosphate, glyceraldehyde 3-phosphate; keto-D-fructose 1,6-bisphosphate [PMID 6765112, 12626877].
- DERA controls production of acetaldehyde [PMID 25229427]; 2-deoxy-D-ribose 5-phosphate, glyceraldehyde 3-phosphate.
- FBP1 controls production of keto-D-fructose 6-phosphate, phosphate(3-).
- G6PD controls production of D-glucono-1,5-lactone.
- GPI controls production of D-glucopyranose 6-phosphate, beta-D-glucose 6-phosphate, keto-D-fructose 6-phosphate.
- PFKL controls production of ADP, keto-D-fructose 1,6-bisphosphate.
- PGD controls production of D-ribulose 5-phosphate.
- PGLS controls production of 6-phospho-D-gluconic acid.
- PGM1 controls production of D-ribofuranose 5-phosphate, alpha-D-ribose 1-phosphate.
- PRPS1L1 controls production of 5-O-phosphono-alpha-D-ribofuranosyl diphosphate, ATP, D-ribofuranose 5-phosphate, adenosine 5'-monophosphate.
- RBKS controls production of 2-deoxy-D-ribofuranose 1-phosphate, 2-deoxy-D-ribose 5-phosphate, D-ribofuranose 5-phosphate.
- RPE controls production of D-xylulose 5-phosphate.
- RPIA controls production of D-ribofuranose 5-phosphate, D-ribulose 5-phosphate.
- TALDO1 controls production of D-erythrose 4-phosphate, glyceraldehyde 3-phosphate, keto-D-fructose 6-phosphate, sedoheptulose 7-phosphate.
- TKT controls production of D-erythrose 4-phosphate, D-ribofuranose 5-phosphate, D-xylulose 5-phosphate, glyceraldehyde 3-phosphate, keto-D-fructose 6-phosphate, sedoheptulose 7-phosphate.
- Each of acetaldehyde, sedoheptulose 7-phosphate, dihydroxyacetone phosphate reacts with glyceraldehyde 3-phosphate.
- water reacts with keto-D-fructose 1,6-bisphosphate.
- ATP reacts with D-ribofuranose 5-phosphate, keto-D-fructose 6-phosphate.
- keto-D-fructose 6-phosphate reacts with D-erythrose 4-phosphate, glyceraldehyde 3-phosphate.
- adenosine 5'-monophosphate reacts with 5-O-phosphono-alpha-D-ribofuranosyl diphosphate.
- 2-deoxy-D-ribose 5-phosphate reacts with ADP.
- D-xylulose 5-phosphate reacts with D-erythrose 4-phosphate, D-ribofuranose 5-phosphate.

Genes (16): ALDOA, ALDOB, DERA, FBP1, G6PD, GPI, PFKL, PGD, PGLS, PGM1, PRPS1L1, RBKS, RPE, RPIA, TALDO1, TKT
Small molecules (24): 2-deoxy-D-ribofuranose 1-phosphate; 2-deoxy-D-ribose 5-phosphate; 5-O-phosphono-alpha-D-ribofuranosyl diphosphate; 6-phospho-D-gluconic acid; ADP; ATP; D-erythrose 4-phosphate; D-glucono-1,5-lactone; D-glucopyranose 6-phosphate; D-ribofuranose; D-ribofuranose 5-phosphate; D-ribulose 5-phosphate; D-xylulose 5-phosphate; acetaldehyde; adenosine 5'-monophosphate; alpha-D-ribose 1-phosphate; beta-D-glucose 6-phosphate; dihydroxyacetone phosphate; glyceraldehyde 3-phosphate; keto-D-fructose 1,6-bisphosphate; keto-D-fructose 6-phosphate; phosphate(3-); sedoheptulose 7-phosphate; water

Pathway: Ribose-5-phosphate Isomerase Deficiency